DSCC1 (Homo sapiens): relations recorded in Comparative Toxicogenomics Database
Gene-to-gene relations here were derived automatically, often by joining two papers through a shared chemical. They need not mean that one gene acts on the other.

DSCC1 has its expression controlled by PIK3CA.
DSCC1 is affected by (-)-epigallocatechin 3-gallate [PMID 22079256]; 17beta-estradiol [PMID 19167446]; 2,3,7,8-tetrachlorodibenzodioxine [PMID 20106945, 21570461, 21632981, 22574217]; 2-palmitoylglycerol [PMID 37199045]; CGP 52608 [PMID 28238834]; Copper [PMID 20971185]; Enterolactone [PMID 19167446]; Lasiocarpine [PMID 32234424]; N(alpha)-methyl-L-tryptophan [PMID 31054353]; N-methyl-4-phenylpyridinium [PMID 24810058]; Resveratrol [PMID 19167446]; S-(1,2-dichlorovinyl)-L-cysteine [PMID 35811015]; aflatoxin B1 [PMID 20106945, 22100608, 27153756]; all-trans-retinoic acid [PMID 33167477]; atrazine [PMID 22378314]; azathioprine [PMID 22623647]; benzo[a]pyrene [PMID 27901495, 30157460, 32234424]; bis(2-chloroethyl) sulfide [PMID 25102026]; bisphenol A [PMID 25181051, 29275510, 30816183, 32528016]; calcitriol [PMID 21592394]; cannabidiol [PMID 33244087]; cisplatin [PMID 27594783]; copper(II) sulfate [PMID 19549813]; coumestrol [PMID 19167446]; cyclosporin A [PMID 20106945, 21632981, 25562108].
DSCC1 is affected by dioxygen [PMID 26516004]; hydralazine [PMID 17183730]; lipopolysaccharide [PMID 35811015]; methyl methanesulfonate [PMID 23649840]; niclosamide [PMID 27542212]; paracetamol [PMID 22230336]; potassium chromate [PMID 22079256]; propanal [PMID 26079696]; pyrvinium [PMID 27542212]; quercetin [PMID 21632981]; silicon dioxide [PMID 25895662]; sodium arsenite [PMID 29301061, 29361514, 34032870]; sunitinib [PMID 31533062]; temozolomide [PMID 31758290]; testosterone [PMID 21592394, 33359661]; thapsigargin [PMID 22378314]; valproic acid [PMID 17183730, 25979313].
DSCC1 is in a complex with RORA.